Target: MAP4K5
Organism: Homo sapiens
Identifier: Q9Y4K4
Protein name: Mitogen-activated protein kinase kinase kinase kinase 5

Regulation collected from pathway and interaction resources:
1. CRK (Adapter molecule crk) activates MAP4K5 [HPRD, IntAct, SIGNOR, SPIKE; PMID 10648385, 9788432, 16713569]
2. KRAS (GTPase KRas) activates MAP4K5 [SignaLink3; PMID 23331499, 9949177]
3. TRAF2 (TNF receptor-associated factor 2) activates MAP4K5 [HPRD, SPIKE, Wang; PMID 10477597, 16713569]
4. BCR (Breakpoint cluster region protein) acts on MAP4K5 [HPRD, PhosphoPoint; PMID 9949177]
5. Signalling regulators without a cited paper, each activates MAP4K5: CDK5, FGFR4, JAK2, MAP3K14, TNF, TNFRSF1A, TRADD [Wang]; MYLK2 [PhosphoNetworks, Wang]
6. AR (Androgen receptor) regulates transcription of MAP4K5 [HTRIdb; PMID 20610535]
7. FOXP3 (Forkhead box protein P3) regulates transcription of MAP4K5 [HTRIdb; PMID 20554955]
8. Small molecules without a cited paper, each acts on MAP4K5: 123631, 216239, 25141092, 3062316, 3081361, 5330286 [CancerDrugsDB]
9. Binding partners, no direction known: COPS5 [SPIKE; PMID 20936779]; FYN [DOMINO, SPIKE; PMID 17474147]; HCK [SPIKE; PMID 20936779]; NCK1 [DOMINO, SPIKE; PMID 17474147]; ZNF440 [SPIKE; PMID 20936779]

Intercellular roles and location: intracellular, receptor
NetPath pathways: Epidermal growth factor receptor (EGFR)
SignaLink pathways: Receptor tyrosine kinase